Phytol (cpd00999) in ModelSEED biochemistry

formula C20H40O, charge 0, mass 296.0; SMILES C/C(=C\CO)CCC[C@H](C)CCC[C@H](C)CCCC(C)C; InChIKey BOTWFXYSPFMFNR-PYDDKJGSSA-N

Synonyms: (2E,7R,11R)-3,7,11,15-tetramethyl-2-hexadecen-1-ol; (2E,7R,11R)-3,7,11,15-tetramethylhexadec-2-en-1-ol; trans-phytol; trans-Phytol

KEGG C01389; MetaCyc PHYTOL; ChEBI 17327; BiGG phytol

Formed in:
- H2O + Chlorophyll a <=> 2 H+ + Phytol + Chlorophyllide (rxn03895, EC 3.1.1.14)
- H2O + Chlorophyll b <=> H+ + Phytol + Chlorophyllide b (rxn15938, EC 3.1.1.14)
- H2O + Chlorophyll <=> Phytol + Chlorophyllide (rxn19302, EC 3.1.1.14)
- H2O + H+ + phaeophytin b <=> Phytol + pheide b (rxn23102, EC 3.1.1.14)
- H2O + Pheophytins <=> H+ + Phytol + Pheophorbide a (rxn24852, EC 3.1.1.14)
- H2O + Chlorophyll <=> Phytol + chlorophyllide (rxn27764, EC 3.1.1.14)
- Chlorophyll <=> Phytol + Chlorophyllide (rxn30629)
- Pheophytins => Phytol + Pheophorbide a (rxn30960)
- H2O + pheophytin b <=> H+ + Phytol + pheide b (rxn43646)
- H2O + Chlorophylls <=> Phytol + Chlorophyllides (rxn48256)
- H2O + a chlorophyll <=> H+ + Phytol + a chlorophyllide (rxn49288)
- H2O + Chlorophyll a <=> 2 H+ + Phytol + chlorophyllide a (rxn50744)
Consumed in:
- CTP + Phytol <=> H+ + CDP + phytolmonophosphate (rxn24376, EC 2.7.1.-, 2.7.1.182)
- NADP + Phytol => NADPH + 9 H+ + Abietal (rxn39029, EC 1.1.1.71)
- NAD + Phytol => NADH + 9 H+ + Abietal (rxn39030, EC 1.1.1.71)
- NADP + Phytol => NADPH + 11 H+ + Retinal (rxn39031, EC 1.1.1.71)
- NAD + Phytol => NADH + 11 H+ + Retinal (rxn39032, EC 1.1.1.71)
- Phytol + Menadione => H2O + Vitamin K1 (rxn41265)
- NAD + Phytol <=> NADH + H+ + 2E-phytenal (rxn48080)
- Phytol + C26-CoA <=> CoA + a fatty acid phytyl ester (rxn56468)
- Phytol + Myristoyl-CoA <=> CoA + tetradecanoate phytyl ester (rxn56469)
- Phytol + Lauroyl-CoA <=> CoA + dodecanoate phytyl ester (rxn56481)
- Phytol + Decanoyl-CoA <=> CoA + decanoate phytyl ester (rxn56482)
- Phytol + (7Z,10Z,13Z)-hexadecatrienoyl-CoA <=> CoA + (7Z,10Z,13Z)-hexadecatrienoate phytyl ester (rxn56489)